Synaptic vesicular amine transporter (gene SLC18A2, UniProt Q27963, BMDBP01811)

Organism: Bos taurus
Type: enzyme
General function: Carbohydrate transport and metabolism
Specific function: Involved in the ATP-dependent vesicular transport of biogenic amine neurotransmitters. Pumps cytosolic monoamines including dopamine, norepinephrine, serotonin, and histamine into synaptic vesicles. Requisite for vesicular amine storage prior to secretion via exocytosis.

Associated metabolites
Dopamine; Norepinephrine; Serotonin; Histamine